MNXR102228: Orotate-Glutamate Antiport

Reaction: orotate (MNXM235) [side 1] + L-glutamate (MNXM741173) [side 2] = orotate (MNXM235) [side 2] + L-glutamate (MNXM741173) [side 1]
Mass and charge balanced. Transport between compartments.
Compounds:
- orotate (MNXM235; chebi:30839), C5H3N2O4, charge -1, SMILES O=C1C=C(C(=O)[O-])NC(=O)N1
- L-glutamate (MNXM741173; chebi:29985), C5H8NO4, charge -1, SMILES [NH3+][C@@H](CCC(=O)[O-])C(=O)[O-]

The same reaction in each source database:
- BiGG OROTGLUt (Orotate-Glutamate Antiport): Orotate C5H3N2O4 [cytosol] + L-Glutamate [extracellular] = L-Glutamate [cytosol] + Orotate C5H3N2O4 [extracellular]
- Rhea 72043: orotate(out) + L-glutamate(in) = orotate(in) + L-glutamate(out)
- VMH OROTGLUt: L-glutamate [cytosol] + Orotate [extracellular] => L-glutamate [extracellular] + Orotate [cytosol]
